MNXR171779: reaction in the MetaNetX namespace

Reaction: reduced [NADPH--hemoprotein reductase] + 3-hydroxybenzyl alcohol + O2 = oxidized [NADPH--hemoprotein reductase] + gentisyl alcohol + H2O
Not balanced or not checked.
Compounds:
- reduced [NADPH--hemoprotein reductase] (MNXM1090405; rheaG:11964)
- 3-hydroxybenzyl alcohol (MNXM2785; chebi:17069), C7H8O2, charge 0, SMILES OCC1=CC(O)=CC=C1
- O2 (MNXM735438; chebi:15379), O2, charge 0, SMILES O=O
- oxidized [NADPH--hemoprotein reductase] (MNXM1090406; rheaG:11965)
- gentisyl alcohol (MNXM54897; chebi:5325), C7H8O3, charge 0, SMILES OCC1=C(O)C=CC(O)=C1
- H2O (WATER; mnx:WATER), H2O, charge 0, SMILES [H]O[H]

The same reaction in each source database:
- Rhea 62212: 3-hydroxybenzyl alcohol + reduced [NADPH--hemoprotein reductase] + O2 = gentisyl alcohol + oxidized [NADPH--hemoprotein reductase] + H2O + H(+)
